MNXR171280: reaction in the MetaNetX namespace

Reaction: H(+) + Fe(III)-[N-(2,3-dihydroxybenzoyl)-L-serine]3 + H2O = N-(2,3-dihydroxybenzoyl)-L-serine + Fe(III)-[N-(2,3-dihydroxybenzoyl)-L-serine]2
Mass and charge balanced.

The same reaction in each source database:
- Rhea 59260: Fe(III)-[N-(2,3-dihydroxybenzoyl)-L-serine]3 + H2O + H(+) = Fe(III)-[N-(2,3-dihydroxybenzoyl)-L-serine]2 + N-(2,3-dihydroxybenzoyl)-L-serine
